Enzyme: CASP2
Organism: Homo sapiens
Modification: cleavage
Protein name: Caspase-2

Substrates and sites (the sources may list a subunit or partner of the modifying enzyme):
- BID: Asp59 [HPRD; PMID 11832478]; Asp60 [HPRD; PMID 11832478]
- CASP2: Asp169 [HPRD; PMID 9261102]
- GOLGA3: Asp59 [HPRD; PMID 10791974]; Asp311 [HPRD; PMID 10791974]